Organism: Escherichia coli K-12 MG1655
EC: 2.1.1.265
General function: response to tellurium ion
Specific function: S-adenosyl-L-methionine dependent methyltransferase that catalyzes the methylation of tellurite and is responsible for tellurite resistance when present in high copy number. Can also methylate selenite and selenium dioxide. Is thus able to detoxify different chalcogens. Can not methylate arsenic compounds.

Gene Ontology
Function: cytoplasm; response to antibiotic; response to tellurium ion; S-adenosylmethionine-dependent methyltransferase activity

Protein: Tellurite methyltransferase (tehB, b1430, UniProt P25397)